GRIN2C (glutamate receptor, ionotropic, N-methyl D-aspartate 2C)
Signalling relations curated in SPIKE. Organism: Homo sapiens.

Member of: GRIN (family)
Interacts with: DLG4 [PMID 11937501]